Automatic matches of the figure's words to Homo sapiens gene names (unchecked): POLL, TRPV1, EGFR, AKR1B10, GSK3B, PPARG, MAOB, HMGCR, MT-CO2, ACHE, CHRNA7, ADRB1, ACE, REN, ADRB2

Caption: (A) Predicted compound-target interactions between 33 major components in SND and CVD targets. (B) Predicted interaction network between the three selected constituents (aconitine, liquiritin and 6-gingerol) and CVD targets. Squares represent targets, and circles represent compounds. Different colors are used to distinguish targets from different physiological systems and constituents from different herbs: (Outer ring) Constituents from Aconitum carmichaeli are colored in cyan, from Glycyrrhiza uralensis are magenta colored and from Zingiber officinale are colored in blue; (Inner squares) Targets in autonomic nervous system are colored in pink, in coagulation pathway are colored in purple, and in renin-angiotensin-aldosterone system are colored in yellow. In addition, the sizes of the squares refer to the number of interactions. The edges stand for the interactions: blue dashed edges stand for the interactions without validation; green solid edges stand for the validated interactions.
Paper: Cardiovascular Disease Chemogenomics Knowledgebase-guided Target Identification and Drug Synergy Mechanism Study of an Herbal Formula. Hai Zhang, et al. Sci Rep. 2016;6:33963. PMC5039409, Figure 3
Pathway figure: Cardiovascular Disease Chemogenomics Knowledgebase-guided Target Identification and Drug Synergy Mechanism Study of an Herbal Formula
